MNXR171771: reaction in the MetaNetX namespace

Reaction: diphosphate (MNXM11) + viteagnusin D (MNXM747983) = peregrinol diphosphate (MNXM745459) + H2O (WATER)
Mass and charge balanced.
Compounds:
- diphosphate (MNXM11; chebi:33019), HO7P2, charge -3, SMILES [H]OP(=O)([O-])OP(=O)([O-])[O-]
- viteagnusin D (MNXM747983; chebi:145543), C20H36O2, charge 0, SMILES C=CC(C)(O)CC[C@@]1(O)[C@H](C)CC[C@H]2C(C)(C)CCC[C@@]21C
- peregrinol diphosphate (MNXM745459; chebi:138232), C20H35O8P2, charge -3, SMILES C/C(=C\COP(=O)([O-])OP(=O)([O-])[O-])CC[C@@]1(O)[C@H](C)CC[C@H]2C(C)(C)CCC[C@@]21C
- H2O (WATER; mnx:WATER), H2O, charge 0, SMILES [H]O[H]

The same reaction in each source database:
- Rhea 62180: peregrinol diphosphate + H2O = viteagnusin D + diphosphate
